Caption: Proposed phenylpropanoid biosynthetic pathway in F. tataricum. The enzyme involved in each step is shown in red. The phenylpropanoid compounds measured in this study are shown in black and bold. Asterisks denote the genes used for gene expression analysis. PAL, phenylalanine ammonia-lyase; C4H, cinnamic acid 4-hydroxylase; 4CL, 4-coumaric acid: CoA ligase; HCT, cinnamoyl-CoA shikimate/quinate transferase; HQT, hydroxycinnamoyl CoA:quinate hydroxycinnamoyl transferase; C3H, p-coumaroylester 3-hydroxylase; CHS, chalcone synthase; CHI, chalcone isomerase; F3H, flavanone 3-hydroxylase; FLS, flavonol synthase; F3′H, flavonol 3′ hydroxylase; F3′5′H, flavonoid 3′,5′-hydroxylase; DFR, dihydroflavonol 4-Reductase; LAR, leucocyanidin reductase; ANR, anthocyanidin reductase; ANS, anthocyanidin synthase; FGS, flavan-3-O-gallate synthase; 3 GT, flavonoid-3-O-glucosyltransferase; RT, flavonoid 3-O-glucoside-6-O-rhamnosyltransferase. The pathway scheme is adapted and modified from Li et al. [].
Paper: Expression Analysis of Phenylpropanoid Pathway Genes and Metabolomic Analysis of Phenylpropanoid Compounds in Adventitious, Hairy, and Seedling Roots of Tartary Buckwheat. Minsol Choi, et al. Plants (Basel). 2022 Jan;11(1):90. PMC8747410, F1
Pathway figure: Expression Analysis of Phenylpropanoid Pathway Genes and Metabolomic Analysis of Phenylpropanoid Compounds in Adventitious, Hairy, and Seedling Roots of Tartary Buckwheat
